Pathway: AMP biosynthesis via de novo pathway
Organism: Prochlorococcus marinus (strain MIT 9303)

Class: Purine metabolism

Sub-pathway: AMP from IMP
Step 1 of 2: Adenylosuccinate synthetase, gene purA (P9303_07421), UniProt A2C7N3, EC 6.3.4.4
  IMP + L-aspartate + GTP = N(6)-(1,2-dicarboxyethyl)-AMP + GDP + phosphate + 2 H(+) [RHEA:15753]
  Cofactors: Mg(2+)
  Location: Cytoplasm
  Evidence for the pathway: by sequence model
